6 reactions in ModelSEED biochemistry, ordered through shared intermediates.

1. H2O + 5 ATP + L-Arginine + L-Serine + 3 L-4-Hydroxyphenylglycine => 5 PPi + 5 AMP + 6 H+ + L-4-hydroxyphenylglycine-L-arginyl-D-4-hydroxyphenylglycine-L-seryl-L 4-hydroxyphenylglycine
  unnamed reaction, rxn48266
2. H2O + L-4-hydroxyphenylglycine-L-arginyl-D-4-hydroxyphenylglycine-L-seryl-L 4-hydroxyphenylglycine <=> D-4-hydroxyphenylglycine-L-seryl-L 4-hydroxyphenylglycine + L-4-hydroxyphenylglycine-L-arginine
  unnamed reaction, rxn40847; EC 3.4.21.4; dG'0 -1.7 +/- 0.5 kcal/mol (eQuilibrator)
3. D-4-hydroxyphenylglycine-L-seryl-L 4-hydroxyphenylglycine <=> H2O + Nocardicin G
  unnamed reaction, rxn42647
4. S-Adenosyl-L-methionine + Nocardicin G <=> 5-Methylthioadenosine + Isonocardicin C
  unnamed reaction, rxn44697
5. Isonocardicin C <=> Nocardicin C
  unnamed reaction, rxn42535; EC 5.1.1.14; dG'0 0.0 +/- 0.0 kcal/mol (eQuilibrator)
6. 2 O2 + 3 H+ + Nocardicin C + 4 Reduced-ferredoxins <=> 3 H2O + Nocardicin A + 4 Oxidized-ferredoxins
  unnamed reaction, rxn47464; EC 1.14.15.M5

Name of this MetaCyc pathway: nocardicin A biosynthesis
Classes: Antibiotic Biosynthesis; Secondary Metabolite Biosynthesis